Translation factors
Mus musculus, MitoCarta3.0 (Rath et al. 2021, PMID:33174596)

Parent terms: is a Translation

Members (16):
- Cox14 (cytochrome c oxidase assembly protein 14): (inner membrane)
- Gfm1 (G elongation factor, mitochondrial 1): (matrix)
- Taco1 (translational activator of mitochondrially encoded cytochrome c oxidase I): (matrix)
- Mtrfr (mitochondrial translation release factor in rescue): (matrix)
- Mtif2 (mitochondrial translational initiation factor 2): (matrix)
- Mtif3 (mitochondrial translational initiation factor 3): (matrix)
- Tsfm (Ts translation elongation factor, mitochondrial): (matrix)
- Gfm2 (G elongation factor, mitochondrial 2): (matrix)
- Timm21 (translocase of inner mitochondrial membrane 21): (inner membrane)
- Tufm (Tu translation elongation factor, mitochondrial): (matrix)
- Mrrf (mitochondrial ribosome recycling factor): (matrix)
- Mtrf1l (mitochondrial translational release factor 1-like): (matrix)
- Mtrf1 (mitochondrial translational release factor 1): (matrix)
- Mrpl58 (mitochondrial ribosomal protein L58): (matrix)
- Coa3 (cytochrome C oxidase assembly factor 3): (inner membrane)
- Hemk1 (HemK methyltransferase family member 1): (matrix)
